Pathway figure: Endocytic pathways
Paper: Alterations in Cellular Processes Involving Vesicular Trafficking and Implications in Drug Delivery. Silvia Muro. Biomimetics (Basel). 2018 Sep;3(3):19. PMC6352689, Figure 1

Caption: Endocytic pathways. Endocytosis via membranous vesicles encompasses several mechanisms where the plasmalemma internalizes objects (phagocytosis) and extracellular fluid (pinocytosis) in intracellular vesicles. Some vesicles concentrate receptors that mediate uptake of specific ligands via receptor-mediated endocytosis (marked by *), while others (e.g., macropinocytosis) largely internalize fluid and solutes by non-specific means. Pinocytosis is subdivided in macro- and micropinocytosis depending on the size of the vesicles that form and the latter can be mediated by classical (clathrin- and caveolae-mediated pathways) or non-classical (clathrin and caveolae independent) routes, all of which can be classified as per their dynamin dependence (marked by #). Apart from the trafficking destinations shown, some markers (e.g., platelet–endothelial cell adhesion molecule 1 (PECAM-1) and intercellular adhesion molecule 1 (ICAM-1) associated with the cell adhesion molecule (CAM)-mediated pathway) may shuttle back and forth between the cell surface and a subplasmalemma vesicular compartment whose membrane is continuous with the plasmalemma. Adapted and reproduced with permission from Figure 12.2 in []. Copyright 2016 Pan Stanford.
